Caption: Modulation of auxin pathways during clubroot disease development. Indole-3-acetic acid (IAA) is primarily synthesized from tryptophan (Trp) via multiple possible pathways, including indole-3-pyruvic acid (IPyA), indole-3-acetaldoxime (IAOx), and indole-3-acetamide (IAM) pathways. Clubroot development may be promoted through the IAOx pathway by stimulation of NIT gene expression, which converts indole-3-acetonitrile (IAN) into IAA. IAOx also produces indole glucosinolates (indole-GSL), which are broken down by myrosinases (MY) to produce defense compounds like camalexin (CM). However, cyp79b2 cyp79b3 double mutants, which lack detectable levels of IAOx, show no difference in clubroot susceptibility, suggesting a limited role for this pathway. IAA levels can be regulated by conjugation, including the formation of amino acid conjugates (IAA-aa) by GH3 amido synthetases. While P. brassicae harbors the GH3 homolog PbGH3, it does not appear to influence host IAA conjugation or disease development significantly. TIR1/AFBs and Aux/IAAs function as auxin receptors. The binding of auxin triggers the degradation of Aux/IAA repressors, thereby derepressing ARF transcription factors, which regulate the expression of auxin-responsive genes. Pointed arrows indicate stimulation, while flat-tipped arrows represent inhibition. Solid and dashed lines denote well-defined and poorly defined processes, respectively
Paper: The Complex Roles of Plant Hormones During Clubroot Disease Development in the Brassicaceae. Charitha P. A. Jayasinghege, et al. J Plant Growth Regul. 2025 Aug 1;44(10). PMC12559101, F2
Pathway figure: Auxin pathways during clubroot disease development
